Pathway figure: HA biosynthetic pathway in S
Paper: Hyaluronic Acid: A Powerful Biomolecule with Wide-Ranging Applications—A Comprehensive Review. Giorgia Natalia Iaconisi, et al. Int J Mol Sci. 2023 Jun;24(12). PMC10299688, F2

Caption: HA biosynthetic pathway in S. zooepidemicus
